AMP biosynthesis via de novo pathway in Synechococcus elongatus (strain ATCC 33912 / PCC 7942 / FACHB-805) (Anacystis nidulans R2)

Class: Purine metabolism

Sub-pathway: AMP from IMP
Step 1 of 2: Adenylosuccinate synthetase, gene purA (Synpcc7942_2409), UniProt Q31KI0, EC 6.3.4.4
  IMP + L-aspartate + GTP = N(6)-(1,2-dicarboxyethyl)-AMP + GDP + phosphate + 2 H(+) [RHEA:15753]
  Cofactors: Mg(2+)
  Location: Cytoplasm
  Function: Plays an important role in the de novo pathway of purine nucleotide biosynthesis. Catalyzes the first committed step in the biosynthesis of AMP from IMP.
  Evidence for the pathway: by sequence model
